Neuroinflammation leads to Encephalitis
Key event relationship 2288, AOP-Wiki
Upstream event: Neuroinflammation
Downstream event: Encephalitis

Part of:
- Binding of Sars-CoV-2 spike protein to ACE 2 receptors expressed on brain cells (neuronal and non-neuronal) leads to neuroinflammation resulting in encephalitis (AOP 374)

Description:
Coronavirus infection can infect macrophages, microglia, and astrocytes in the CNS leading to encephalitis (Wu et al. 2020; Wu and Tang. 2020) (Koralnik et al. 2020).
Patients with PCR-confirmed SARS-CoV-2 infection and encephalitis (COV-Enc), encephalitis without SARS-CoV-2 infection (ENC) and healthy controls (HC) underwent an extended panel of CSF neuronal (NfL, T-tau), glial (GFAP, TREM2, YKL-40) and inflammatory biomarkers (IL-1β, IL-6, Il-8, TNF- α, CXCL-13 and β2-microglobulin). In COV-Enc cases, CSF was negative for SARS-CoV-2 real-time PCR but exhibited increased IL-8 levels independently from presence of pleocytosis/hyperproteinorracchia. COV-Enc patients showed increased IL-6, TNF- α, and β2-microglobulin and glial markers (GFAP, sTREM-2, YKL-40) levels similar to ENC but normal CXCL13 levels. Neuronal markers NfL and T-Tau were abnormal only in severe cases. The pattern of CSF alterations suggested a cytokine-release syndrome as the main inflammatory mechanism of SARS-CoV-2 related encephalitis (Pilotto A et al. 2021).

References:
Koralnik et al. COVID-19: A Global Threat to the Nervous System. Ann Neurol. 2020 Jul;88(1):1-11.
Pilotto A et al. SARS-CoV-2 encephalitis is a cytokine release syndrome: evidences from cerebrospinal fluid analyses. Clin Infect Dis. 2021 Jan 4;ciaa1933.
Wu J. and Tang Y. Revisiting the Immune Balance Theory: A Neurological Insight Into the Epidemic of COVID-19 and Its Alike. Front Neurol. 2020 Oct 15;11:566680.
Wu Y, et al. Nervous system involvement after infection with Covid-19 and other coronaviruses. Brain Behav Immun. 2020;87:18–22.